Albireodelphin <=> Gentiodelphin
KEGG reaction R07924

Equation:
Albireodelphin <=> Gentiodelphin

Compounds:
  Gentiodelphin (C08641, C51H53O28)
  Albireodelphin (C16354, C42H47O25)

Substrate-product pairs:
  Gentiodelphin / Albireodelphin (RC00041)

Pathways:
  Anthocyanin biosynthesis (map00942)
  Biosynthesis of secondary metabolites (map01110)

Enzymes:
  (EC 2.3.1.-)

Comment:
  hydroxycinnamoyl-CoA:anthocyanin 3'-O-glucoside-6''-O-hydroxycinnamoyltransferase
